Pathway figure: Insulin signaling pathway in a healthy human brain
Paper: Associations Between Diabetes Mellitus and Neurodegenerative Diseases. Leszek Szablewski, et al. Int J Mol Sci. 2025 Jan;26(2). PMC11765393, F1
Text mining of the figure suggests these Homo sapiens genes: SHE, GRB2, IRS2, IRS1, MTOR, NRF1

Caption: Insulin signaling pathway in a healthy human brain. Insulin signaling begins with the binding of insulin to an insulin receptor. Insulin receptor substrates differentiate the insulin signaling pathway into two main pathways: PI3-K–AKT and Ras–Raf–MAPK, which are involved in different processes [64]. AKT/PKB—protein kinase B, IRS1,2—insulin substrate 1 and insulin substrate 2, Grb2/SOS—growth factor receptor binding protein 2/Son of Sevenless protein, MAPK—mitogen activated protein kinase, mTOR—mammalian target of rapamycin, NRF1, NRF2—nuclear respiratory factor 1 and nuclear respiratory factor 2, PDK—phosphatidylinosite-dependent kinase, PGC-1α—peroxisome proliferator receptor γ coactivator 1-α, PI3-K—phosphatidylinositol 3 kinase, PPAR—peroxisome proliferator-activated receptor, Raf—regulation of alpha-fetoprotein, Ras—rat sarcoma virus peptide, Shc—Src homology collagen peptide
